Carbamate (cpd01101) in ModelSEED biochemistry

formula CH2NO2, charge -1, mass 60.0; SMILES NC(=O)[O-]; InChIKey KXDHJXZQYSOELW-UHFFFAOYSA-M

Synonyms: Aminoformic acid; Carbamat; Carbamic acid; Karbamat; aminoformic acid; carbamate ion; carbamic acid; carbamic acid, ion(1-)

KEGG C01563; MetaCyc CARBAMATE; ChEBI 13941; BiGG cbm

Formed in:
- H+ + H2CO3 + Cyanate => CO2 + Carbamate (rxn02529, EC 4.2.1.104)
- H2O + Cyanate => Carbamate (rxn05063, EC 4.2.1.104)
- H2O + (Z)-3-Ureidoacrylate peracid <=> H+ + Carbamate + (Z)-3-Peroxyaminoacrylate (rxn16794, EC 3.5.1.-, 3.5.1.110)
- H2O + (Z)-2-Methylureidoacrylate peracid <=> H+ + Carbamate + (Z)-2-Methylperoxyaminoacrylate (rxn16796, EC 3.5.1.-, 3.5.1.110)
- H2O + Ureidoacrylate => H+ + Carbamate + Aminoacrylate (rxn16826, EC 3.5.1.110)
- Carbamate [inside] <=> Carbamate [outside] (rxn31793)
- NH3 + carboxyphosphate => Phosphate + H+ + Carbamate (rxn45686)
- H2O + Urea => NH3 + Carbamate (rxn49676)
- H2O + (Z)-2-methylureidoacrylate => H+ + Carbamate + (Z)-2-methylaminoacrylate (rxn50012)
- H2O + Citrulline => Ornithine + Carbamate (rxn59508)
- H2O + 3-[4-(propan-2-yl)phenyl]urea => H+ + Carbamate + 4-(propan-2-yl)aniline (rxn59769)
- H2O + Allophanate => H+ + 2 Carbamate (rxn59833)
Consumed in:
- ATP + Carbamate <=> ADP + Carbamoylphosphate (rxn01016, EC 2.7.2.2)
- 2 H+ + Carbamate => CO2 + NH3 (rxn05064, EC 3.5.1.110, 4.2.1.104)
- H2O + H+ + Carbamate => NH3 + H2CO3 (rxn45677)